# Rhizomelic chondrodysplasia punctata
Organism: Homo sapiens
Source: UniProt keyword, keyword

Members (4):
AGPS, GNPAT, PEX5, PEX7